# Fructose-bisphosphate aldolase (gene FBA, UniProt Q9ZMQ6, HMDBP13208); also called FBP aldolase, FBPA, Fructose-1,6-bisphosphate aldolase

Organism: Helicobacter pylori J99
EC: 4.1.2.13
Specific function: Catalyzes the aldol condensation of dihydroxyacetone phosphate (DHAP or glycerone-phosphate) with glyceraldehyde 3-phosphate (G3P) to form fructose 1,6-bisphosphate (FBP) in gluconeogenesis and the reverse reaction in glycolysis.
Domains: F_bP_aldolase (PF01116)

## Pathways
Biosynthesis of amino acids (map01230); Biosynthesis of secondary metabolites (map01110); Carbon metabolism (map01200); Fructose and mannose metabolism (map00051); glycolysis; Glycolysis / Gluconeogenesis (map00010); Methane metabolism (map00680); Microbial metabolism in diverse environments (map01120); Pentose phosphate pathway (map00030)

## Gene Ontology
Biological process: glycolysis; fructose 1,6-bisphosphate metabolic process
Molecular function: zinc ion binding; fructose-bisphosphate aldolase activity

## References
PMID 9923682